Reactions recorded in BMDB (Bos taurus)

Uridine 5'-diphosphate + Water => Uridine 5'-monophosphate + Hydrogen phosphate; enzyme: calcium activated nucleotidase 1
Uridine triphosphate + Water => Uridine 5'-diphosphate + Hydrogen phosphate; enzyme: calcium activated nucleotidase 1
Cytidine triphosphate + Water => CDP + Hydrogen phosphate; enzyme: calcium activated nucleotidase 1
CDP + Water => Cytidine monophosphate + Hydrogen phosphate; enzyme: calcium activated nucleotidase 1
dTDP + Water => 5-Thymidylic acid + Hydrogen phosphate; enzyme: calcium activated nucleotidase 1
Thymidine 5'-triphosphate + Water => dTDP + Hydrogen phosphate; enzyme: calcium activated nucleotidase 1
PA(16:0/16:0) => DG(16:0/16:0/0:0) + Hydrogen phosphate; enzyme: phospholipid phosphatase 2
Sphinganine 1-phosphate + Water => Sphinganine + Hydrogen phosphate; enzyme: phospholipid phosphatase 2
CerP(d18:1/18:0) + Water => Ceramide (d18:1/18:0) + Hydrogen phosphate; enzyme: phospholipid phosphatase 2
Coenzyme A + Acetic acid <= Water + Acetyl-CoA; enzyme: acyl-coa thioesterase 12
4,4-Dimethyl-5a-cholesta-8,24-dien-3-b-ol + 3 NADPH + 3 Oxygen => 4a-Methylzymosterol-4-carboxylic acid + 3 NADP + 4 Water; enzyme: methylsterol monooxygenase 1
3-Hydroxy-3-methylglutaryl-CoA + NADPH => Mevalonic acid + NADP + Coenzyme A; enzyme: 3-hydroxy-3-methylglutaryl-coenzyme a reductase
3-Methylglutaconyl-CoA + Water => 3-Hydroxy-3-methylglutaryl-CoA; enzyme: enoyl-coa hydratase domain-containing protein 2, mitochondrial
3a,7a-Dihydroxy-5b-cholestanoyl-CoA => 3a,7a-Dihydroxy-5b-cholestanoyl-CoA; enzyme: amacr protein
CE(22:2) + Water => Cholesterol + Palmitic acid; enzyme: gastric triacylglycerol lipase
3a,7a,12a-Trihydroxy-5b-cholest-24-enoyl-CoA + Water => 3a,7a,12a,24-Tetrahydroxy-5b-cholestanoyl-CoA; enzyme: scp2 sterol-binding domain-containing protein 1
3a,7a-Dihydroxy-5b-cholest-24-enoyl-CoA + Water => 3 alpha,7 alpha,24-Trihydroxy-5beta-cholestanoyl-CoA; enzyme: scp2 sterol-binding domain-containing protein 1
N'-Formylkynurenine + Water => L-Kynurenine + Formic acid; enzyme: kynurenine formamidase
Formylanthranilic acid + Water => 2-Aminobenzoic acid + Formic acid; enzyme: kynurenine formamidase
5-Hydroxy-N-formylkynurenine + Water => 5-Hydroxykynurenine + Formic acid; enzyme: kynurenine formamidase
L-Kynurenine + NADPH + Oxygen => L-3-Hydroxykynurenine + NADP + Water; enzyme: kynurenine 3-monooxygenase
Serotonin + NADPH + Oxygen => 5-Hydroxyindoleacetaldehyde + NADP + Water; enzyme: kynurenine 3-monooxygenase
5-Hydroxykynurenamine + NADPH + Oxygen => 4,6-Dihydroxyquinoline + NADP + Water; enzyme: kynurenine 3-monooxygenase
Tryptamine + NADPH + Oxygen => Indoleacetaldehyde + NADP + Water; enzyme: kynurenine 3-monooxygenase
5-Hydroxyindoleacetic acid + S-Adenosylmethionine => 5-Methoxyindoleacetate + S-Adenosylhomocysteine; enzyme: acetylserotonin o-methyltransferase
N-Acetylserotonin + S-Adenosylmethionine => Melatonin + S-Adenosylhomocysteine; enzyme: acetylserotonin o-methyltransferase
Melatonin + Oxygen => Acetyl-N-formyl-5-methoxykynurenamine; enzyme: indoleamine 2,3-dioxygenase 1
Serotonin + Oxygen => Formyl-5-hydroxykynurenamine; enzyme: indoleamine 2,3-dioxygenase 1
Diguanosine tetraphosphate + Water => Guanosine triphosphate + Guanosine monophosphate; enzyme: bis(5'-nucleosyl)-tetraphosphatase [asymmetrical]
Guanosine diphosphate + Water => Guanosine monophosphate + Hydrogen phosphate; enzyme: ectonucleoside triphosphate diphosphohydrolase 5
Guanosine triphosphate + Water => Guanosine diphosphate + Hydrogen phosphate; enzyme: ectonucleoside triphosphate diphosphohydrolase 5
ADP + Water <=> Adenosine monophosphate + Hydrogen phosphate; enzyme: ectonucleoside triphosphate diphosphohydrolase 5
5-amino-1-(5-phospho-D-ribosyl)imidazole-4-carboxylate <=> 5-Aminoimidazole ribonucleotide + Carbon dioxide; enzyme: phosphoribosylaminoimidazole carboxylase, phosphoribosylaminoimidazole succinocarboxamide synthetase
Adenosine triphosphate + 5-amino-1-(5-phospho-D-ribosyl)imidazole-4-carboxylate + L-Aspartic acid <=> ADP + Hydrogen phosphate + SAICAR; enzyme: phosphoribosylaminoimidazole carboxylase, phosphoribosylaminoimidazole succinocarboxamide synthetase
Adenosine monophosphate + Water <=> Inosinic acid + Ammonia; enzyme: adenosine monophosphate deaminase 3
Adenosine triphosphate + Water => ADP + Hydrogen phosphate; enzyme: atpase family aaa domain-containing protein 1
Cyclic AMP + Water => Adenosine monophosphate; enzyme: calcium/calmodulin-dependent 3',5'-cyclic nucleotide phosphodiesterase 1a
dGDP + Thioredoxin Disulfide + Water <=> Guanosine diphosphate + Thioredoxin; enzyme: ribonucleotide reductase regulatory subunit m2
CDP + thioredoxin disulfide + Water => dCDP + thioredoxin; enzyme: ribonucleotide reductase regulatory subunit m2
Uridine 5'-diphosphate + Thioredoxin disulfide + Water => dUDP + Thioredoxin; enzyme: ribonucleotide reductase regulatory subunit m2
Niacinamide + Phosphoribosyl pyrophosphate <=> Nicotinamide ribotide + Pyrophosphate; enzyme: nicotinamide phosphoribosyltransferase
Niacinamide + Hydrogen phosphate + Adenosine diphosphate ribose <=> NADP + Water; enzyme: bone marrow stromal cell antigen 1
Niacinamide + Adenosine diphosphate ribose <=> NAD + Water; enzyme: bone marrow stromal cell antigen 1
Nicotinate D-ribonucleoside + Adenosine triphosphate => Nicotinic acid mononucleotide + ADP; enzyme: nicotinamide riboside kinase 1
Inositol 1,3,4,5,6-pentakisphosphate + Adenosine triphosphate => Myo-inositol hexakisphosphate + ADP; enzyme: inositol-pentakisphosphate 2-kinase
Inositol 1,3,4,5-tetraphosphate + Water => Inositol 1,4,5-trisphosphate + Hydrogen phosphate; enzyme: multiple inositol polyphosphate histidine phosphatase, 1
Myo-inositol hexakisphosphate + Water => Inositol 1,3,4,5,6-pentakisphosphate + Hydrogen phosphate; enzyme: multiple inositol polyphosphate histidine phosphatase, 1
Inositol 1,3,4,5,6-pentakisphosphate + Water => 1D-Myo-inositol 1,4,5,6-tetrakisphosphate + Hydrogen phosphate; enzyme: multiple inositol polyphosphate histidine phosphatase, 1
Myo-inositol 1-phosphate + Water => Myoinositol + Hydrogen phosphate; enzyme: inositol monophosphatase 1
1D-Myo-inositol 3,4-bisphosphate + Water => Myo-inositol 1-phosphate + Hydrogen phosphate; enzyme: inositol polyphosphate-4-phosphatase type i a
Hydroxymethylbilane => Uroporphyrinogen III + Water; enzyme: uroporphyrinogen iii synthase
Uroporphyrinogen I => Coproporphyrinogen I + 4 Carbon dioxide; enzyme: uroporphyrinogen decarboxylase
Uroporphyrinogen III => Coproporphyrinogen III + 4 Carbon dioxide; enzyme: uroporphyrinogen decarboxylase
Coproporphyrinogen III + Oxygen + 2 Hydrogen => Protoporphyrinogen IX + 2 Carbon dioxide + 2 Water; enzyme: coproporphyrinogen oxidase
Heme + Farnesyl pyrophosphate => Heme O; enzyme: protoheme ix farnesyltransferase, mitochondrial
Heme O => Heme A; enzyme: cytochrome c oxidase assembly protein cox15 homolog
Adenosine triphosphate + Sphinganine => ADP + Sphinganine 1-phosphate; enzyme: sphingosine kinase 2
Sphinganine 1-phosphate + ADP => Sphinganine + Adenosine triphosphate; enzyme: sphingosine-1-phosphate phosphatase 2
Ceramide (d18:1/18:0) => CerP(d18:1/18:0); enzyme: sphingosine-1-phosphate phosphatase 2
Dihydroceramide = Ceramide (d18:1/18:0); enzyme: sphingolipid delta(4)-desaturase/c4-monooxygenase des2